Feedback, compensatory, and feed-forward mechanisms in the longevity-modulating insulin signaling pathway
Neuronal Inputs and Outputs of Aging and Longevity. Joy Alcedo, et al. Front Genet. 2013;4:71. PMC3644678, F4

Feedback, compensatory, and feed-forward mechanisms in the longevity-modulating insulin signaling pathway. (A) Neuronally produced Drosophila insulin-like peptides exhibit feedback regulation among each other (Broughton et al., ; Grönke et al., ). (B) The systemic activities of the Drosophila neuronal ilp2, ilp3, and ilp5 can be compensated by the systemic activity of the ilp6 produced from the head fat body (Grönke et al., ). (C) C. elegans ILP signaling between tissues (i.e., intestine to muscle or epidermis) involves feed-forward regulation via transcriptional inhibition of the ILP ins-7 (Murphy et al., ).

Text mining of the figure suggests these Drosophila melanogaster genes: Ilp3, Ilp2, Ilp5, Ilp6, foxo
